PaaR regulon
Streptomyces griseus subsp. griseus NBRC 13350, RegPrecise 3

Biological process: Phenylacetic acid degradation
Effector: Phenylacetyl-CoA
Regulator family: TetR
Regulator locus tag: SGR_3746
Regulog: PaaR - Streptomycetaceae
Regulator type: Transcription factor
Regulation mode: repressor
Size: 11 genes in 5 operons
Method: comparative genomics reconstruction; positions are relative to the first gene's start codon

Regulated operons:
Operon paaK
  Site: ATCGACCGAATGATCGGTCGCC at -77 (score 5.4)
  paaK (SGR_6814): Phenylacetate-coenzyme A ligase (EC 6.2.1.30)
Operon paaA-paaB-paaC-paaD-paaE
  Site: AGGAACCGAACGATCGGTCGGT at -34 (score 5.6)
  paaA (SGR_3741): Phenylacetate-CoA oxygenase, PaaA subunit
  paaB (SGR_3740): Phenylacetate-CoA oxygenase, PaaB subunit
  paaC (SGR_3739): Phenylacetate-CoA oxygenase, PaaC subunit
  paaD (SGR_3738): Phenylacetate-CoA oxygenase, PaaD subunit
  paaE (SGR_3737): Phenylacetate-CoA oxygenase, PaaE subunit
Operon paaZ
  Site: CCCGACCGATCGTTCGGTTACT at -72 (score 5.8)
  paaZ (SGR_3745): Aldehyde dehydrogenase (EC 1.2.1.3), PaaZ
Operon bkdA-bkdB-bkdC
  Site: CGCGACCGAACAATCGGTAGGT at -127 (score 5.5)
  bkdA (SGR_3748): Branched-chain alpha-keto acid dehydrogenase, E1 component, alpha subunit (EC 1.2.4.4)
  bkdB (SGR_3749): Branched-chain alpha-keto acid dehydrogenase, E1 component, beta subunit (EC 1.2.4.4)
  bkdC (SGR_3750): Dihydrolipoamide acyltransferase component of branched-chain alpha-keto acid dehydrogenase complex (EC 2.3.1.168)
Operon paaR
  Site: AGTAACCGAACGATCGGTCGGG at -106 (score 5.8)
  paaR (SGR_3746): Transcriptional regulator of phenylacetic acid degradation, TetR family
